Organism: Arabidopsis thaliana
Source: miRTarBase

Repressed targets (5):
- SPL2: Microarray, Northern blot, qRT-PCR (Functional MTI (Weak)), PMID 20110261
- SPL3, squamosa promoter binding protein-like 3: Microarray, Northern blot, qRT-PCR (Functional MTI (Weak)), PMID 20110261
- SPL4, squamosa promoter binding protein-like 4: Microarray, Northern blot, qRT-PCR (Functional MTI (Weak)), PMID 20110261
- SPL5, squamosa promoter binding protein-like 5: Microarray, Northern blot, qRT-PCR (Functional MTI (Weak)), PMID 20110261
- SPL9, squamosa promoter binding protein-like 9: Microarray, Northern blot, qRT-PCR (Functional MTI (Weak)), PMID 20110261

microRNA: ath-miR156f-5p
